A KEGG ortholog group

Reactions catalysed:
2-epi-5-epi-Valiolone 7-phosphate <=> 5-epi-Valiolone 7-phosphate (R11081)

Pathways:
Acarbose and validamycin biosynthesis (map00525)
Metabolic pathways (map01100)
Biosynthesis of secondary metabolites (map01110)

Modules:
Acarbose biosynthesis, sedoheptulopyranose-7P => acarbose (M00814)

Functional classification:
Enzymes > 5. Isomerases > 5.1  Racemases and epimerases > 5.1.3  Acting on carbohydrates and derivatives > 5.1.3.35  this ortholog

The ortholog described above: 2-epi-5-epi-valiolone 7-phosphate 2-epimerase
KEGG ortholog K19974
Symbol: acbO
EC: 5.1.3.35

Cross-references:
COG: COG1082

References:
Zhang CS et al. The acarbose-biosynthetic enzyme AcbO from Actinoplanes sp. SE 50/110 is a 2-epi-5-epi-valiolone-7-phosphate 2-epimerase. FEBS Lett 540:47-52 (2003) doi:10.1016/S0014-5793(03)00221-7
